Reaction: tRNA(Ser) + ATP + L-serine = L-seryl-tRNA(Ser) + diphosphate + AMP
Not balanced or not checked.

The same reaction in each source database:
- Rhea: tRNA(Ser) + L-serine + ATP = L-seryl-tRNA(Ser) + AMP + diphosphate + H(+)

Names: serine--tRNA ligase
EC numbers: 6.1.1.11 (serine--tRNA ligase)
Source identifiers: Rhea 12292
MetaNetX MNXR165522
